An enzyme

Reaction:
* CTP + dolichol = CDP + dolichyl phosphate

Reactions in KEGG:
* CTP + Dolichol <=> CDP + Dolichyl phosphate (R01018)

Substrates:
* CTP; dolichol

Products:
* CDP; dolichyl phosphate

Pathways:
* N-Glycan biosynthesis (map00510)
* Metabolic pathways (map01100)

This enzyme is dolichol kinase.
EC 2.7.1.108
Class: Transferases > Transferring phosphorus-containing groups > Phosphotransferases with an alcohol group as acceptor
Systematic name: CTP:dolichol O-phosphotransferase
Also called: dolichol phosphokinase

Orthologs:
* dolichol kinase (DOLK, K00902): human DOLK; budding yeast SEC59; Arabidopsis AT3G45040

History:
* EC 2.7.1.108 created 1984

References:
* Burton WA et al. Enzymatic phosphorylation of dolichol in central nervous tissue. J Biol Chem 254:7129-36 (1979) PMID:457672
* Rip JW and Carroll KK. Properties of a dolichol phosphokinase activity associated with rat liver microsomes. Can J Biochem 58:1051-6 (1980) PMID:6257336
